Organism: Escherichia coli K-12 MG1655
EC: 3.1.4.-
General function: zinc ion binding
Specific function: Shows phosphodiesterase activity, hydrolyzing phosphodiesters bonds in the artificial chromogenic substrates bis-p-nitrophenyl phosphate (bis-pNPP), and less efficiently thymidine 5'-monophosphate p-nitrophenyl ester (pNP-TMP) and p-nitrophenylphosphorylcholine (pNPPC). The physiological substrate is unknown.

Gene Ontology:
Function: hydrolase activity; zinc ion binding

Protein: Phosphodiesterase YfcE (yfcE, b2300, UniProt P67095)